mafgb (ZFIN:ZDB-GENE-040426-2403)
GO-CAM causal activity model. Organism: Danio rerio.

Annotated activities:
- mafgb acts causally upstream of or within positive regulation of DNA-templated transcription [genetic interaction: PMID 15207702]
- mafgb has protein heterodimerization activity [physical interaction: PMID 15207702]
Other statements:
- mafgb (contributes to DNA binding) [physical interaction: PMID 15207702]
- mafgb (contributes to DNA-binding transcription factor activity) [genetic interaction: PMID 15207702]
- mafgb (part of transcription regulator complex) [direct assay: PMID 15207702]